SLC39A3 (Homo sapiens): relations recorded in HumanCyc
These relations were computed from reaction records, so a cited paper may support only one of the underlying steps.

SLC39A3 controls transport of the chemical zinc(2+) [PMID 10364181, 10610721, 10681536, 11301334, 12032886, 12068297 and 11 more].